Dimethylheptylpyran
KEGG compound C22734
Also called: DMHP; 3-(1,2-Dimethylheptyl)-7,8,9,10-tetrahydro-6,6,9-trimethyl-6H-dibenzo[b,d]pyran-1-ol

Properties:
Formula: C25H38O2
Exact mass: 370.2872
Mol weight: 370.57

Classification:
Narcotics and psychotropics in Japan [br08308.html] > Narcotics by Cabinet Order Article 1 (163 substances)

Cross-references:
CAS: 32904-22-6
PubChem: 497620089
